One subsystem of iB21_1397, a genome-scale metabolic model of Escherichia coli BL21(DE3): 11 reactions and 29 genes.

reaction | equation | compartment | EC | gene rule | PMID
Acetyl-CoA synthetase | Acetate + ATP + Coenzyme A → Acetyl-CoA + AMP + Diphosphate | cytosol | 6.2.1.1 | acs [B21_03901] | -
Acetaldehyde dehydrogenase (acetylating) | Acetaldehyde + Coenzyme A + Nicotinamide adenine dinucleotide ⇌ Acetyl-CoA + H+ + Nicotinamide adenine dinucleotide - reduced | cytosol | 1.2.1.10 | mhpF [B21_00309] or adhE [B21_01225] | -
Pyruvate synthase | Coenzyme A + 2 Flavodoxin semi oxidized + Pyruvate ⇌ Acetyl-CoA + CO2 + 2 Flavodoxin reduced + H+ | cytosol | - | (fldA [B21_00632] and ydbK [B21_01361]) or (fldB [B21_02690] and ydbK [B21_01361]) | -
Phosphotransacetylase | Acetyl-CoA + Phosphate ⇌ Acetyl phosphate + Coenzyme A | cytosol | 2.3.1.8 | pta [B21_02182] or eutD [B21_02311] | -
Acetate kinase | Acetate + ATP ⇌ Acetyl phosphate + ADP | cytosol | 2.7.2.15, 2.7.2.1 | tdcD [B21_02933] or ackA [B21_02181] or purT [B21_01808] | -
Alcohol dehydrogenase (ethanol) | Ethanol + Nicotinamide adenine dinucleotide ⇌ Acetaldehyde + H+ + Nicotinamide adenine dinucleotide - reduced | cytosol | 1.1.1.71, 1.1.1.1 | adhP [B21_01448] or adhE [B21_01225] or frmA [B21_00314] | -
D-lactate dehydrogenase | D-Lactate + Nicotinamide adenine dinucleotide ⇌ H+ + Nicotinamide adenine dinucleotide - reduced + Pyruvate | cytosol | 1.1.1.28 | dld [B21_02021] or ldhA [B21_01364] | -
Pyruvate formate lyase | Coenzyme A + Pyruvate → Acetyl-CoA + Formate | cytosol | 2.3.1.54 | (pflA [B21_00913] and pflB [B21_00914]) or (pflA [B21_00913] and tdcE [B21_02932]) or (pflD [B21_03785] and pflC [B21_03786]) or ((pflA [B21_00913] and pflB [B21_00914]) and yfiD [B21_02437]) | -
Formate-hydrogen lyase | Formate + H+ → CO2 + Hydrogen | cytosol | - | fdhF [B21_03911] and hycG [B21_02534] and hycF [B21_02535] and hycE [B21_02536] and hycD [B21_02537] and hycC [B21_02538] and hycB [B21_02539] | - Closed in the default model.
Pyruvate flavodoxin oxidoreductase | Coenzyme A + Flavodoxin (oxidized) - obsolete + H+ + Pyruvate → Acetyl-CoA + CO2 + Flavodoxin (reduced) - obsolete | cytosol | 1.2.7.-, 1.2.7.1 | (fldA [B21_00632] and ydbK [B21_01361]) or (fldB [B21_02690] and ydbK [B21_01361]) | -
Oxaloacetate decarboxylase | H+ + Oxaloacetate → CO2 + Pyruvate | cytosol | 4.1.1.3, 1.1.1.38, 1.1.1.40 | eda [B21_01809] | -

Genes: acs, adhP, adhE, frmA, mhpF, tdcD, ackA, purT, fdhF, hycG, hycF, hycE, hycD, hycC, hycB, dld, ldhA, eda, pflA, pflB, tdcE, pflD, pflC, yfiD, fldA, ydbK, fldB, pta, eutD

Subsystem: Pyruvate Metabolism